MNXR170706: reaction in the MetaNetX namespace

Reaction: (1H-pyrrole-2-carbonyl)-[peptidyl-carrier protein] + FADH2 + O2 + chloride = (5-chloro-1H-pyrrole-2-carbonyl)-[peptidyl-carrier protein] + FAD + 2 H2O
Not balanced or not checked.
Compounds:
- (1H-pyrrole-2-carbonyl)-[peptidyl-carrier protein] (MNXM1090835; rheaG:14110)
- FADH2 (MNXM1105762; chebi:58307), C27H33N9O15P2, charge -2, SMILES CC1=CC2=C(C=C1C)N(C[C@H](O)[C@H](O)[C@H](O)COP(=O)([O-])OP(=O)([O-])OC[C@H]1O[C@@H](N3C=NC4=C3N=CN=C4N)[C@H](O)[C@@H]1O)C1=C(N2)C(=O)NC(=O)N1
- O2 (MNXM735438; chebi:15379), O2, charge 0, SMILES O=O
- chloride (MNXM735978; chebi:17996), Cl, charge -1, SMILES [Cl-]
- (5-chloro-1H-pyrrole-2-carbonyl)-[peptidyl-carrier protein] (MNXM1090906; rheaG:14497)
- FAD (MNXM1364149; chebi:57692), C27H33N9O15P2, charge 0, SMILES CC1=CC2=C(C=C1C)N(C[C@H](O)[C@H](O)[C@H](O)COP(=O)(O)OP(=O)(O)OC[C@H]1O[C@@H](N3C=NC4=C3N=CN=C4N)[C@H](O)[C@@H]1O)C1=NC(=O)NC(=O)C1=N2
- H2O (WATER; mnx:WATER), H2O, charge 0, SMILES [H]O[H]

The same reaction in each source database:
- Rhea 56384: (1H-pyrrole-2-carbonyl)-[peptidyl-carrier protein] + FADH2 + chloride + O2 = (5-chloro-1H-pyrrole-2-carbonyl)-[peptidyl-carrier protein] + FAD + 2 H2O
